HERK2, hercules receptor kinase 2 (Arabidopsis thaliana)
========================================================

Lipid-related gene in the LIPID MAPS Proteome Database (LMP011043). Gene ID 839937. UniProt Q9SA72.

Synonyms: hercules receptor kinase 2; HERK2; T5I8.2; T5I8_2
EC Number: 2.7.11.-
Summary: Encodes HERCULES2 (HERK2), a receptor kinase regulated by Brassinosteroids and required for cell elongation during vegetative growth.
GO function: ATP binding (IEA); protein serine/threonine kinase activity (IEA)
GO process: response to brassinosteroid (IGI); unidimensional cell growth (IGI)
GO component: integral component of membrane (IEA); plasma membrane (IDA)
Domains: Concanavalin A-like lectin/glucanase domain; Malectin-like carbohydrate-binding domain; Protein kinase domain; Protein kinase, ATP binding site; Protein kinase-like domain; Serine-threonine/tyrosine-protein kinase catalytic domain; Serine/threonine-protein kinase, active site